Rotenone
Oncorhynchus mykiss, Comparative Toxicogenomics Database, MeSH D012402

Interactions in context:
- [Rotenone co-treated with Thenoyltrifluoroacetone] results in decreased phosphorylation of MAPK1 protein (PMID 16672322)
- [Rotenone co-treated with Thenoyltrifluoroacetone] results in decreased phosphorylation of MAPK3 protein (PMID 16672322)
